microRNA: mmu-miR-1981-5p
Species: Mus musculus
Database: miRTarBase
Content: experimentally tested microRNA to target interactions; genes are those of the organism named

Weak evidence from HITS-CLIP, PMID 21258322 (61):
- Hltf (helicase-like transcription factor)
- Nav1 (neuron navigator 1)
- Tmod1 (tropomodulin 1)
- Tns4 (tensin 4)
- Gnal (guanine nucleotide binding protein, alpha stimulating, olfactory type)
- Hpgds (hematopoietic prostaglandin D synthase)
- Adarb1 (adenosine deaminase, RNA-specific, B1)
- Zfp933 (zinc finger protein 933)
- Tmlhe (trimethyllysine hydroxylase, epsilon)
- Pdzd2 (PDZ domain containing 2)
- Tcea1 (transcription elongation factor A (SII) 1)
- Myo1e (myosin IE)
- Ybey (ybeY metallopeptidase)
- F2r (coagulation factor II thrombin receptor)
- Ptpn7 (protein tyrosine phosphatase, non-receptor type 7)
- Haus2 (HAUS augmin-like complex, subunit 2)
- Kif5b (kinesin family member 5B)
- Glrx2 (glutaredoxin 2)
- Qng1 (Q-nucleotide N-glycosylase 1)
- Pla2g2d (phospholipase A2, group IID)
- Stxbp4 (syntaxin binding protein 4)
- Dkc1 (dyskeratosis congenita 1, dyskerin)
- Gabpb2 (GA repeat binding protein, beta 2)
- Emc8 (ER membrane protein complex subunit 8)
- Hecw1 (HECT, C2 and WW domain containing E3 ubiquitin protein ligase 1)
- Abcd2 (ATP-binding cassette, sub-family D member 2)
- Rpl7l1 (ribosomal protein L7-like 1)
- Med16 (mediator complex subunit 16)
- Ubxn8 (UBX domain protein 8)
- Ercc4 (excision repair cross-complementing rodent repair deficiency, complementation group 4)
- Usp45 (ubiquitin specific petidase 45)
- Clmn (calmin)
- Ndufaf7 (NADH:ubiquinone oxidoreductase complex assembly factor 7)
- Kremen2 (kringle containing transmembrane protein 2)
- Chek2 (checkpoint kinase 2)
- Pwwp2a (PWWP domain containing 2A)
- Camk4 (calcium/calmodulin-dependent protein kinase IV)
- Zfp316 (zinc finger protein 316)
- Tet1 (tet methylcytosine dioxygenase 1)
- Tprkb (Tp53rk binding protein)
- B4galt6 (UDP-Gal:betaGlcNAc beta 1,4-galactosyltransferase, polypeptide 6)
- Syt11 (synaptotagmin XI)
- 4930579G24Rik (RIKEN cDNA 4930579G24 gene)
- Hyal1 (hyaluronoglucosaminidase 1)
- Rhbdl2 (rhomboid like 2)
- A830018L16Rik (RIKEN cDNA A830018L16 gene)
- Chrnb4 (cholinergic receptor, nicotinic, beta polypeptide 4)
- Mc1r (melanocortin 1 receptor)
- Diaph2 (diaphanous related formin 2)
- Gga2 (golgi associated, gamma adaptin ear containing, ARF binding protein 2)
- Gemin8 (gem nuclear organelle associated protein 8)
- Samd8 (sterile alpha motif domain containing 8)
- Rprd1a (regulation of nuclear pre-mRNA domain containing 1A)
- Pik3c2a (phosphatidylinositol-4-phosphate 3-kinase catalytic subunit type 2 alpha)
- Rhag (Rh associated glycoprotein)
- Bri3bp (Bri3 binding protein)
- Mpp7 (membrane protein, palmitoylated 7 (MAGUK p55 subfamily member 7))
- Pkd2 (polycystin 2, transient receptor potential cation channel)
- Ubxn2a (UBX domain protein 2A)
- Cxcl11 (chemokine (C-X-C motif) ligand 11)
- Tbc1d24 (TBC1 domain family, member 24)

Weak evidence from HITS-CLIP, PMID 23142080 (8):
- Abcg1 (ATP binding cassette subfamily G member 1)
- Cmtm3 (CKLF-like MARVEL transmembrane domain containing 3)
- Edaradd (EDAR associated via death domain)
- Fndc7 (fibronectin type III domain containing 7)
- Irgc (immunity related GTPase cinema)
- S1pr3 (sphingosine-1-phosphate receptor 3)
- Slc4a4 (solute carrier family 4 (anion exchanger), member 4)
- Tead4 (TEA domain family member 4)

Weak evidence from HITS-CLIP, PMID 23597149 (1):
Rcbtb1

Weak evidence from HITS-CLIP, PMID 25083871 (4):
Asb3 Slf2 Ank Qpct
